Fatty acid biosynthesis in Endomicrobium trichonymphae

Class: Lipid metabolism

Member: Acyl carrier protein, gene acpP (TGRD_601), UniProt B1H0Q2
  Location: Cytoplasm
  Function: Carrier of the growing fatty acid chain in fatty acid biosynthesis.
  Evidence for the pathway: by sequence model
